# GJD2
Organism: Homo sapiens

Complexes listed under this subunit:
1. GJD2 x12 [PDB; PDB:8xgd, PDB:8hkp, PDB:8r7p, PDB:8r7q, PDB:8xgf, PDB:7xkt, PDB:7xl8, PDB:8xge]